Kinetic measurements of one enzymatic reaction
Synechocystis sp.: all-trans-8'-apo-beta-carotenal 15,15'-oxygenase (EC 1.13.11.75), sll1541 (P74334). Source: Retinal biosynthesis in Eubacteria: in vitro characterization of a novel carotenoid oxygenase from Synechocystis sp. PCC 6803 (PMID 15686550).
  - forward direction; rate law Michaelis-Menten; recombinant; pH 7, 27 °C; Vmax 1.083e-11 mol/s, concentration(unknown compound) 0.25 mg/ml, concentration(8'-apo-beta-Carotenol) 0 to 7.2e-05 M, Km(8'-apo-beta-Carotenol) 4.3e-05 M

Reaction: O2 + 8'-apo-beta-Carotenol <-> all-trans-Retinal + apo-8',15'-apo-Carotenedial (SABIO-RK)